vanillin:NAD oxidoreductase
KEGG reaction R05699

[Equation]
4-Hydroxy-3-methoxy-benzaldehyde + NAD+ + H2O <=> Vanillate + NADH + H+

[Compounds]
* H2O (C00001, H2O)
* NAD+ (C00003, C21H28N7O14P2)
* NADH (C00004, C21H29N7O14P2)
* H+ (C00080, H)
* 4-Hydroxy-3-methoxy-benzaldehyde (C00755, C8H8O3)
* Vanillate (C06672, C8H8O4)

[Substrate-product pairs]
* NAD+ / NADH (RC00001)
* 4-Hydroxy-3-methoxy-benzaldehyde / Vanillate (RC00075)

[Pathways]
* Aminobenzoate degradation (map00627)
* Metabolic pathways (map01100)
* Microbial metabolism in diverse environments (map01120)

[Enzymes]
* vanillin dehydrogenase (EC 1.2.1.67)

[Orthologs]
* vanillin dehydrogenase (vdh, K21802)

[Cross-references]
* RHEA: 13312
